Category: Hydroa Vacciniforme
Organism: Homo sapiens
Source: DisGeNet, disease

Members (3):
1. ERCC6, ERCC8, UVSSA